A mathematical model

Component intracellular_ion_concentrations
  mtime = (time - 167 * floor(time / 167)) / 1
  Ca = {0.207 + (-0.002) * (mtime - 0) if mtime <= 5; 0.199 + (-0.002) * (mtime - 5) if mtime <= 10; 0.19 + 0.005 * (mtime - 10) if mtime <= 15; 0.214 + 0.002 * (mtime - 15) if mtime <= 20; 0.222 + 0.016 * (mtime - 20) if mtime <= 25; 0.3 + 0.015 * (mtime - 25) if mtime <= 30; 0.375 + 0.008 * (mtime - 30) if mtime <= 35; 0.413 + 0.001 * (mtime - 35) if mtime <= 40; 0.417 + 0.003 * (mtime - 40) if mtime <= 45; 0.433 + 0.003 * (mtime - 45) if mtime <= 50; 0.449 + (-0.001) * (mtime - 50) if mtime <= 55; 0.446 + (-0.009) * (mtime - 55) if mtime <= 60; 0.401 + 0.003 * (mtime - 60) if mtime <= 65; 0.418 + (-0.008) * (mtime - 65) if mtime <= 70; 0.38 + 0.001 * (mtime - 70) if mtime <= 75; 0.387 + (-0) * (mtime - 75) if mtime <= 80; 0.385 + (-0.003) * (mtime - 80) if mtime <= 85; 0.372 + (-0.003) * (mtime - 85) if mtime <= 90; 0.355 + (-0.002) * (mtime - 90) if mtime <= 95; 0.343 + (-0) * (mtime - 95) if mtime <= 100; 0.342 + (-0.004) * (mtime - 100) if mtime <= 105; 0.321 + (-0.001) * (mtime - 105) if mtime <= 110; 0.314 + (-0.002) * (mtime - 110) if mtime <= 115; 0.302 + (-0.002) * (mtime - 115) if mtime <= 120; 0.291 + (-0.004) * (mtime - 120) if mtime <= 125; 0.271 + (-0.003) * (mtime - 125) if mtime <= 130; 0.256 + 0.002 * (mtime - 130) if mtime <= 135; 0.267 + (-0.004) * (mtime - 135) if mtime <= 140; 0.245 + 0.001 * (mtime - 140) if mtime <= 145; 0.249 + (-0.002) * (mtime - 145) if mtime <= 150; 0.241 + (-0.001) * (mtime - 150) if mtime <= 155; 0.234 + (-0.005) * (mtime - 155) if mtime <= 160; otherwise 0.207}
  Ca_beta = {0.16 + 0.011 * (mtime - 0) if mtime <= 5; 0.216 + 0.016 * (mtime - 5) if mtime <= 10; 0.296 + 0.02 * (mtime - 10) if mtime <= 15; 0.397 + 0.016 * (mtime - 15) if mtime <= 20; 0.477 + 0.033 * (mtime - 20) if mtime <= 25; 0.64 + 0.006 * (mtime - 25) if mtime <= 30; 0.671 + 0.022 * (mtime - 30) if mtime <= 35; 0.782 + 0.004 * (mtime - 35) if mtime <= 40; 0.803 + 0.004 * (mtime - 40) if mtime <= 45; 0.825 + 0.014 * (mtime - 45) if mtime <= 50; 0.893 + (-0.017) * (mtime - 50) if mtime <= 55; 0.81 + 0.013 * (mtime - 55) if mtime <= 60; 0.877 + (-0.006) * (mtime - 60) if mtime <= 65; 0.849 + 0 * (mtime - 65) if mtime <= 70; 0.851 + (-0.014) * (mtime - 70) if mtime <= 75; 0.783 + 0.008 * (mtime - 75) if mtime <= 80; 0.821 + (-0.012) * (mtime - 80) if mtime <= 85; 0.763 + (-0.009) * (mtime - 85) if mtime <= 90; 0.718 + (-0.004) * (mtime - 90) if mtime <= 95; 0.696 + (-0.016) * (mtime - 95) if mtime <= 100; 0.618 + (-0.008) * (mtime - 100) if mtime <= 105; 0.579 + (-0.011) * (mtime - 105) if mtime <= 110; 0.522 + (-0.012) * (mtime - 110) if mtime <= 115; 0.463 + (-0.005) * (mtime - 115) if mtime <= 120; 0.44 + (-0.014) * (mtime - 120) if mtime <= 125; 0.37 + (-0.006) * (mtime - 125) if mtime <= 130; 0.34 + (-0.01) * (mtime - 130) if mtime <= 135; 0.292 + (-0.015) * (mtime - 135) if mtime <= 140; 0.218 + (-0.001) * (mtime - 140) if mtime <= 145; 0.212 + (-0.007) * (mtime - 145) if mtime <= 150; 0.179 + (-0.003) * (mtime - 150) if mtime <= 155; 0.163 + (-0.003) * (mtime - 155) if mtime <= 160; 0.149 + 0.002 * (mtime - 160) if mtime <= 165; otherwise 0.16}
Component crossbridges
  values: xb = 0.00046, k_xb = 0.02 per ms, nperm = 5, perm50 = 0.35
  permtot = sqrt((TRPN / perm50)^nperm)
  d(xb)/dtime = k_xb * (permtot * (1 - xb) - 1 / permtot * xb)
Component troponin
  values: TRPN = 0.0752, beta_z = 0.5, Ca50apex = 2 uM, Ca50basal = 1 uM, beta_1 = -1.5, k_off = 0.1 per ms, n_TRPN = 2
  Ca_i = Ca_beta
  Ca_50ref = Ca50apex + beta_z * (Ca50basal - Ca50apex)
  Ca_50 = Ca_50ref * (1 + beta_1 * (lambda_m - 1))
  d(TRPN)/dtime = k_off * ((Ca_i / Ca_50)^n_TRPN * (1 - TRPN) - TRPN)
Component Myofilaments
  lambda = 1
  dlambdadt = 0
Component filament_overlap
  values: beta_0 = 1.65
  lambda_m = {1.2 if lambda > 1.2; otherwise lambda}
  lambda_s = {0.87 if lambda_m < 0.87; otherwise lambda_m}
  overlap = 1 + beta_0 * (lambda_m + lambda_s - 1.87)
Component isometric_tension
  values: T_ref = 120 kPa
  T_0 = T_ref * xb * overlap
Component dynamic_stiffness
  values: a = 0.35, Q_1 = 0, Q_2 = 0, A_1 = -29, A_2 = 116, alpha_1 = 0.1 per ms, alpha_2 = 0.5 per ms
  Q = Q_1 + Q_2
  Tension = {T_0 * (a * Q + 1) / (1 - Q) if Q < 0; otherwise T_0 * (1 + (a + 2) * Q) / (1 + Q)}
  d(Q_1)/dtime = A_1 * dlambdadt - alpha_1 * Q_1
  d(Q_2)/dtime = A_2 * dlambdadt - alpha_2 * Q_2

This is land_2012 (CellML model).

Publication: PMID 22615436